# (Gal)3 (Man)6
KEGG glycan G04741

[Properties]
* Mass: 1477.3
* Composition: (Gal)3 (Man)6

[Cross-references]
* CCSD
* GlyTouCan: G53202QG
* JCGGDB: JCGG-STR011165
